A biochemical reaction

Equation
Lyso-ornithine lipid + Acyl-[acyl-carrier protein] <=> Ornithine lipid + Acyl-carrier protein

Compounds
Acyl-[acyl-carrier protein] (C00173, C3H4OSR2)
Acyl-carrier protein (C00229, HSR)
Ornithine lipid (C21672, C9H14N2O5R2)
Lyso-ornithine lipid (C21680, C8H15N2O4R)

Substrate-product pairs
Acyl-[acyl-carrier protein] / Acyl-carrier protein (RC00039)

Name of this reaction: Nalpha-[(3R)-hydroxy-acyl]-L-ornithine O-acyltransferase
KEGG reaction R12086

Enzymes
lyso-ornithine lipid O-acyltransferase (EC 2.3.1.270)
